geranyl-diphosphate:flaviolin 3-linalyltransferase
KEGG reaction R10969

## Equation
Geranyl diphosphate + Flaviolin <=> 3-Linalylflaviolin + Diphosphate

## Compounds
* Diphosphate (C00013, H4P2O7)
* Geranyl diphosphate (C00341, C10H20O7P2)
* Flaviolin (C18012, C10H6O5)
* 3-Linalylflaviolin (C20984, C20H22O5)

## Substrate-product pairs
* Flaviolin / 3-Linalylflaviolin (RC03317)

## Enzymes
* flaviolin linalyltransferase (EC 2.5.1.123)
